Caption: Schematic illustration of homotypic cell membrane-cloaked biomimetic nanocarrier for targeted delivery of PIPD and its anti-tumor mechanism against PC cells. Enhanced anti-cancer efficacy can be attributed to the synergistic effects of (1) targeted delivery of encapsulated PIPD molecules to tumor tissues by favorable serum stability, biocompatibility and immunocompatibility; (2) elevated tumor uptake of bionic nanosized DDS via homologous cell membrane recognition; (3) inhibition of KRAS signal transduction pathway by efficient PDEδ degradation through hijacking the UPS system by released PIPD molecules in target cells.
Paper: Targeted delivery of a PROTAC induced PDEδ degrader by a biomimetic drug delivery system for enhanced cytotoxicity against pancreatic cancer cells. Ruyu Fan, et al. Am J Cancer Res. 2022;12(3):1027-1041. PMC8984894, F1
Pathway figure: Targeted delivery of a PROTAC induced PDED degrader by a biomimetic drug delivery system for enhanced cytotoxicity against pancreatic cancer cells
